# (Gal)4 (GlcNAc)6 (LFuc)1 (Man)3
KEGG glycan G03900

Properties
  Mass: 2518.3
  Composition: (Gal)4 (GlcNAc)6 (LFuc)1 (Man)3

Cross-references
  CCSD
  GlyTouCan: G27974HN
  JCGGDB: JCGG-STR010540
